A microbial biotransformation rule
secondary Amine -> Amine + Aldehyde or Ketone
tertiary Amine -> secondary Amine + Aldehyde or Ketone
Methylammonium derivative -> Trimethylamine + Aldehyde or Ketone
Aerobic Likelihood: Likely
EAWAG-BBD Reaction(s):
- 2-(2-Aminoethoxy)acetate (NCCOCC([O-])=O) + 2OH- => Diglycolate ([O-]C(=O)COCC([O-])=O) + NH4+ + 2H+ + 2e-; catalysed by no enzyme named; rule bt0003: Aldehyde to Carboxylate; reference: Combourieu B, Poupin P, Besse P, Sancelme M, Veschambre H, Truffaut N, Delort AM. Biodegradation (1998) 9(6): 433-42.
- 6-Aminohexanoate (NCCCCCC([O-])=O) + alpha-Ketoglutarate => 6-Oxohexanoate ([O-]C(=O)CCCCC=O) + Glutamate; catalysed by 6-aminohexanoate transaminase (EC 2.6.1.-); reference: Shama, G., & Wase, D. A. J. (1981). International Biodeterioration Bulletin, 17, 1-9.
- Caffeine (CN1C=NC2=C1C(=O)N(C)C(=O)N2C) + NAD(P)H + H+ + O2 => Theophylline (Cn1c2nc[nH]c2c(=O)n(C)c1=O) + NAD(P)+ + H2O + CH2O; catalysed by caffeine demethylase (EC 1.13.12.-); reference: Hakil, M., Denis, S., Viniegra-Gonzalez, G., & Augur, C. (1998). Degradation and Product Analysis of Filamentous Fungi. Enzyme and Microbial Technology, 22(5), 355-359.
- Cyclohexylamine (NC1CCCCC1) + O2 + H2O => Cyclohexanone (O=C1CCCCC1) + NH3 + H2O2; catalysed by cyclohexylamine oxidase (EC 1.4.3.12); reference: Tokieda T, Niimura T, Takamura F, Yamaha T. J Biochem (1977) 81(4): 851-8.
- 2,6-Diethyl-N-(methoxymethyl)aniline (CCc1cccc(CC)c1NCOC) + H2O => 2,6-Diethylaniline (CCc1cccc(CC)c1N) + Formaldehyde (C=O) + CH3OH; catalysed by 2,6-diethyl-N-(methoxymethyl)aniline hydrolase (EC 3.3.2.-); reference: Duraes Sette L, Mendonca Alves Da Costa LA, Marsaioli AJ, Manfio GP. Appl Microbiol Biotechnol (2004) 64(5): 712-7.
- Diethylamine (CCNCC) + H2O + FAD => Acetaldehyde + Ethyl amine (CCN) + FADH2; catalysed by trimethylamine dehydrogenase (EC 1.5.8.2); reference: Steenkamp DJ, Mallinson J. Biochim Biophys Acta (1976) 429(3): 705-19.
- Dimethylamine (CNC) + H2O + FAD => Methylamine (CN) + Formaldehyde (C=O) + FADH2; catalysed by dimethylamine dehydrogenase (EC 1.5.8.1); reference: Steenkamp DJ, Beinert H. Biochem J (1982) 207(2): 241-52.
- Ethyl amine (CCN) + H2O + amicyanin => Acetaldehyde + NH3+ reduced amicyanin; catalysed by methylamine dehydrogenase (EC 1.4.9.1); reference: Eady RR, Large PJ. Biochem J (1971) 123(5): 757-71.
- Glyphosate ([O-]C(=O)CNCP([O-])([O-])=O) + OH- => Glyoxylate ([O-]C(=O)C=O) + Aminomethylphosphonic acid (AMPA) (NCP([O-])([O-])=O) + H+ + 2e-; catalysed by glyphosate dehydrogenase (EC 1.5.-.-); reference: Obojska A, Ternan NG, Lejczak B, Kafarski P, McMullan G. Appl Environ Microbiol (2002) 68(4): 2081-4.
- Hexadecyltrimethylammonium chloride (CCCCCCCCCCCCCCCC[N+](C)(C)C) + NAD(P)H + H+ + O2 => Hexadecanal (CCCCCCCCCCCCCCCC=O) + Trimethylamine (CN(C)C) + NAD(P)+ + H2O; catalysed by hexadecyltrimethylammonium chloride monooxygenase (EC 1.13.12.-); reference: van Ginkel CG, van Dijk JB, Kroon AG. Appl Environ Microbiol (1992) 58(9): 3083-7.
- (R)-6-Hydroxynicotine (CN1CCC[C@@H]1c1ccc(O)nc1) + H2O + O2 => 6-Hydroxypseudooxynicotine (CNCCCC(=O)c1ccc(O)nc1) + H2O2; catalysed by 6-hydroxy-L-nicotine oxidase (EC 1.5.3.6); reference: Decker K, Dai VD, Mohler H, Bruhmuller M. Z Naturforsch B (1972) 27(9): 1072-3.
- (S)-6-Hydroxynicotine (CN1CCC[C@H]1c1ccc(O)nc1) + O2 + H2O => 6-Hydroxypseudooxynicotine (CNCCCC(=O)c1ccc(O)nc1) + H2O2; catalysed by 6-hydroxy-D-nicotine oxidase (EC 1.5.3.5); reference: Decker K, Dai VD, Mohler H, Bruhmuller M. Z Naturforsch B (1972) 27(9): 1072-3.
- 6-Hydroxypseudooxynicotine (CNCCCC(=O)c1ccc(O)nc1) + H2O + OH- => 6-Hydroxy-3-succinoylpyridine (Oc1ccc(cn1)C(=O)CCC([O-])=O) + 2H+ + 2e- + NH2CH3 + 2e- + 2H+; catalysed by 6-hydroxypseudooxynicotine dehydrogenase (EC 1.5.-.-); via [6-hydroxy-4-oxo-4-(3-pyridinebutanal)]; rule bt0003: Aldehyde to Carboxylate; reference: Gherna RL, Richardson SH, Rittenberg SC. J Biol Chem (1965) 240(9): 3669-74.
- Iminodiacetate ([O-]C(=O)CNCC([O-])=O) + OH- => Glyoxylate ([O-]C(=O)C=O) + Glycine (NCC([O-])=O) + H+ + 2e-; catalysed by iminodiacetate dehydrogenase (EC 1.5.-.-); reference: Uetz, T., & Egli, T. (1993). Biodegradation, 3, 423-434.
- Methylamine (CN) + H2O + amicyanin => Formaldehyde (C=O) + NH3 + reduced amicyanin; catalysed by methylamine dehydrogenase (EC 1.4.9.1); reference: Chen L, Durley R, Poliks BJ, Hamada K, Chen Z, Mathews FS, Davidson VL, Satow Y, Huizinga E, Vellieux FM, et al.. Biochemistry (1992) 31(21): 4959-64.
- 4-Methylaminobutyrate (CNCCCC([O-])=O) + O2 + H2O => Formaldehyde (C=O) + 4-aminobutanoate (NCCCC([O-])=O) + H2O2; catalysed by 4-methylaminobutanoate oxidase (EC 1.5.3.19); reference: Chiribau CB, Sandu C, Fraaije M, Schiltz E, Brandsch R. Eur J Biochem (2004) 271(23-24): 4677-84.
- N-Methylmorpholine (CN1CCOCC1) + H2O + FAD => Formaldehyde (C=O) + Morpholine (C1COCCN1) + FADH2; catalysed by trimethylamine dehydrogenase (EC 1.5.8.2); reference: Meister G, Wechsler M. Biodegradation (1998) 9(2): 91-102.
- N-Methyltaurine (CNCCS([O-])(=O)=O) + H2O + cyc cox => Methylamine (CN) + Sulfoacetaldehyde ([O-]S(=O)(=O)CC=O) + cyc cred; catalysed by N-methyltaurine dehydrogenase (EC 1.4.99.2); reference: Weinitschke S, Denger K, Smits TH, Hollemeyer K, Cook AM. Microbiology (2006) 152(Pt 4): 1179-86.
- 7-Methylxanthine (Cn1cnc2[nH]c(=O)[nH]c(=O)c12) + NAD(P)H + H+ + O2 => Xanthine (O=c1[nH]c2nc[nH]c2c(=O)[nH]1) + NAD(P)+ + H2O + CH2O; catalysed by heteroxanthine demethylase (EC 1.14.13.128); reference: Asano, Y., Komeda, T., & Yamada, H. (1993). Microbial Production of Theobromine from Caffeine. Bioscience, biotechnology, and biochemistry, 57(8), 1286-1289.
- Morpholine (C1COCCN1) + O2 + reduced flavoprotein => 2-(2-Aminoethoxy)acetaldehyde (NCCOCC=O) + H2O + oxidized flavoprotein; catalysed by unspecific monooxygenase (EC 1.14.14.1); via [2-Hydroxymorpholine]; reference: Combourieu B, Poupin P, Besse P, Sancelme M, Veschambre H, Truffaut N, Delort AM. Biodegradation (1998) 9(6): 433-42.
- Nitrilotriacetate ([O-]C(=O)CN(CC([O-])=O)CC([O-])=O) + FMNH2 + H+ + O2 => Iminodiacetate ([O-]C(=O)CNCC([O-])=O) + Glyoxylate ([O-]C(=O)C=O) + FMN + H2O; catalysed by nitrilotriacetate monooxygenase (EC 1.14.14.10); reference: Xu Y, Mortimer MW, Fisher TS, Kahn ML, Brockman FJ, Xun L. J Bacteriol (1997) 179(4): 1112-6.
- Nitrilotriacetate ([O-]C(=O)CN(CC([O-])=O)CC([O-])=O) + OH- => Glyoxylate ([O-]C(=O)C=O) + Iminodiacetate ([O-]C(=O)CNCC([O-])=O) + H+ + 2e-; catalysed by nitrilotriacetate dehydrogenase (EC 1.5.99.-); reference: Jenal-Wanner U, Egli T. Appl Environ Microbiol (1993) 59(10): 3350-9.
- 3-Nitrotyramine (NCCc1ccc(O)c(c1)[N+]([O-])=O) + H2O + O2 => 4-Hydroxy-3-nitrophenylacetaldehyde (Oc1ccc(CC=O)cc1[N+]([O-])=O) + H2O2 + NH3; catalysed by 3-nitrotyramine oxidase (EC 1.4.3.4); reference: Rankin LD, Bodenmiller DM, Partridge JD, Nishino SF, Spain JC, Spiro S. J Bacteriol (2008) 190(18): 6170-7.
- 3-Nitrotyrosine (NC(Cc1ccc(O)c(c1)[N+]([O-])=O)C([O-])=O) + alpha-ketoglutarate => 4-Hydroxy-3-nitrophenylpyruvate (Oc1ccc(CC(=O)C([O-])=O)cc1[N+]([O-])=O) + glutamate; catalysed by 3-nitrotyrosine transaminase (EC 2.6.1.-); reference: Nishino SF, Spain JC. Appl Environ Microbiol (2006) 72(2): 1040-4.
- Nortropine (OC1CC2CCC(C1)N2) + 2H2O + 2O2 => 6-Hydroxycyclohepta-1,4-dione (OC1CC(=O)CCC(=O)C1) + 2H2O2; catalysed by no enzyme named; reference: Bartholomew BA, Smith MJ, Trudgill PW, Hopper DJ. Appl Environ Microbiol (1996) 62(9): 3245-50.
- Paraxanthine (Cn1cnc2[nH]c(=O)n(C)c(=O)c12) + 2H+ + 2e- + O2 => 1-Methylxanthine (Cn1c(=O)[nH]c2nc[nH]c2c1=O) + H2O + CH2O; catalysed by paraxanthine demethylase (EC 1.13.12.-); reference: Mazzafera P. Front Biosci (2004) 9: 1348-59.
- Pyridoxamine (Cc1ncc(CO)c(CN)c1O) + Pyruvate => Pyridoxal (Cc1ncc(CO)c(C=O)c1O) + L-alanine; catalysed by pyridoxamine-pyruvate transaminase (EC 2.6.1.30); reference: Nelson MJ, Snell EE. J Biol Chem (1986) 261(32): 15115-20.
- Theobromine (Cn1cnc2n(C)c(=O)[nH]c(=O)c12) + NAD(P)H + H+ + O2 => 3-Methylxanthine (Cn1c2nc[nH]c2c(=O)[nH]c1=O) + NAD(P)+ + H2O + CH2O; catalysed by theobromine demethylase (EC 1.13.12.-); reference: Mazzafera P. Front Biosci (2004) 9: 1348-59.
- Trimethylamine (CN(C)C) + H2O + FAD => Formaldehyde (C=O) + Dimethylamine (CNC) + FADH2; catalysed by trimethylamine dehydrogenase (EC 1.5.8.2); reference: Shi W, Mersfelder J, Hille R. J Biol Chem (2005) 280(21): 20239-46.
- Trimethylamine N-oxide (C[N+](C)(C)[O-]) => Dimethylamine (CNC) + Formaldehyde (C=O); catalysed by trimethylamine N-oxide demethylase (EC 4.1.2.32); rule bt0408: tri-substituted Amine N-oxide to tertiary Amine; reference: Lin JK, Hurng DC. Food Chem Toxicol (1989) 27(9): 613-8.
- Tropine (CN1[C@H]2CC[C@@H]1CC(O)C2) + H2O + O2 => Nortropine (OC1CC2CCC(C1)N2) + Formaldehyde (C=O) + H2O2; catalysed by tropine dehydrogenase (EC 1.5.3.-); reference: Bartholomew BA, Smith MJ, Trudgill PW, Hopper DJ. Appl Environ Microbiol (1996) 62(9): 3245-50.
- L-Tyrosine (N[C@@H](Cc1ccc(O)cc1)C([O-])=O) + alpha-ketoglutarate + pyridoxal-5-phosphate => 4-Hydroxyphenylpyruvate (Oc1ccc(CC(=O)C([O-])=O)cc1) + glutamate + pyridoxaminephosphate + H+; catalysed by aromatic aminotransferase (EC 2.6.1.5); reference: Kanda M, Hori K, Kurotsu T, Miura S, Saito Y. J Biochem (1987) 101(4): 871-8.
Comments:
Oxidative removal of an R group from an amine. An aldehyde is produced if the leaving R group is attached through a primary carbon. A ketone is produced if the leaving R group is attached through a secondary carbon. Rule will produce cis products in rings with double bonds.
Enzymes whose known reactions match this rule in silico (enviLink):  (EC 1.13.12.-);  (EC 1.14.13.-); 7-methylxanthine demethylase (EC 1.14.13.128); methylxanthine N1-demethylase (EC 1.14.13.178); methylxanthine N3-demethylase (EC 1.14.13.179); dimethylamine monooxygenase (EC 1.14.13.238); carnitine monooxygenase (EC 1.14.13.239); unspecific monooxygenase (EC 1.14.14.1); nitrilotriacetate monooxygenase (EC 1.14.14.10);  (EC 1.4.1.-); alanine dehydrogenase (EC 1.4.1.1); glycine dehydrogenase (EC 1.4.1.10); L-erythro-3,5-diaminohexanoate dehydrogenase (EC 1.4.1.11); 2,4-diaminopentanoate dehydrogenase (EC 1.4.1.12); glutamate synthase (NADPH) (EC 1.4.1.13); glutamate synthase (NADH) (EC 1.4.1.14); diaminopimelate dehydrogenase (EC 1.4.1.16); N-methylalanine dehydrogenase (EC 1.4.1.17); lysine 6-dehydrogenase (EC 1.4.1.18); tryptophan dehydrogenase (EC 1.4.1.19); glutamate dehydrogenase (EC 1.4.1.2); phenylalanine dehydrogenase (EC 1.4.1.20); aspartate dehydrogenase (EC 1.4.1.21); valine dehydrogenase (NAD+) (EC 1.4.1.23); 2,4-diaminopentanoate dehydrogenase (NAD+) (EC 1.4.1.26); glutamate dehydrogenase [NAD(P)+] (EC 1.4.1.3); glutamate dehydrogenase (NADP+) (EC 1.4.1.4); serine 2-dehydrogenase (EC 1.4.1.7); valine dehydrogenase (NADP+) (EC 1.4.1.8); leucine dehydrogenase (EC 1.4.1.9);  (EC 1.4.3.-); D-aspartate oxidase (EC 1.4.3.1); putrescine oxidase (EC 1.4.3.10); L-glutamate oxidase (EC 1.4.3.11); cyclohexylamine oxidase (EC 1.4.3.12); L-lysine oxidase (EC 1.4.3.14); D-glutamate(D-aspartate) oxidase (EC 1.4.3.15); L-aspartate oxidase (EC 1.4.3.16); glycine oxidase (EC 1.4.3.19); L-amino-acid oxidase (EC 1.4.3.2); L-lysine 6-oxidase (EC 1.4.3.20); primary-amine oxidase (EC 1.4.3.21); diamine oxidase (EC 1.4.3.22); pseudooxynicotine oxidase (EC 1.4.3.24); L-arginine oxidase (EC 1.4.3.25); D-amino-acid oxidase (EC 1.4.3.3); monoamine oxidase (EC 1.4.3.4); pyridoxal 5'-phosphate synthase (EC 1.4.3.5); D-glutamate oxidase (EC 1.4.3.7); ethanolamine oxidase (EC 1.4.3.8); methylamine dehydrogenase (EC 1.4.9.1); N-methyltaurine dehydrogenase (EC 1.4.99.2); iminodiacetate dehydrogenase (EC 1.5.-.-); saccharopine dehydrogenase (NADP+, L-glutamate-forming) (EC 1.5.1.10); D-octopine dehydrogenase (EC 1.5.1.11); D-lysopine dehydrogenase (EC 1.5.1.16); D-nopaline dehydrogenase (EC 1.5.1.19); strombine dehydrogenase (EC 1.5.1.22); tauropine dehydrogenase (EC 1.5.1.23); N5-(carboxyethyl)ornithine synthase (EC 1.5.1.24); beta-alanopine dehydrogenase (EC 1.5.1.26); opine dehydrogenase (EC 1.5.1.28); N-[(2S)-2-amino-2-carboxyethyl]-L-glutamate dehydrogenase (EC 1.5.1.51); staphylopine dehydrogenase (EC 1.5.1.52); saccharopine dehydrogenase (NAD+, L-lysine-forming) (EC 1.5.1.7); saccharopine dehydrogenase (NADP+, L-lysine-forming) (EC 1.5.1.8); saccharopine dehydrogenase (NAD+, L-glutamate-forming) (EC 1.5.1.9);  (EC 1.5.3.-); sarcosine oxidase (EC 1.5.3.1); dimethylglycine oxidase (EC 1.5.3.10); N1-acetylpolyamine oxidase (EC 1.5.3.13); N8-acetylspermidine oxidase (propane-1,3-diamine-forming) (EC 1.5.3.15); spermine oxidase (EC 1.5.3.16); non-specific polyamine oxidase (EC 1.5.3.17); L-saccharopine oxidase (EC 1.5.3.18); 4-methylaminobutanoate oxidase (formaldehyde-forming) (EC 1.5.3.19); 4-methylaminobutanoate oxidase (methylamine-forming) (EC 1.5.3.21); N6-methyl-lysine oxidase (EC 1.5.3.4); (S)-6-hydroxynicotine oxidase (EC 1.5.3.5); (R)-6-hydroxynicotine oxidase (EC 1.5.3.6); dimethylamine dehydrogenase (EC 1.5.8.1); trimethylamine dehydrogenase (EC 1.5.8.2); 3-nitrotyrosine transaminase (EC 2.6.1.-); pyridoxamine-pyruvate transaminase (EC 2.6.1.30); aromatic aminotransferase (EC 2.6.1.5); 2,6-diethyl-N-(methoxymethyl)aniline hydrolase (EC 3.3.2.-).

Rule bt0063: primary Amine -> Aldehyde or Ketone.